Oxidation, Glutathione (To be considered with MIE) leads to Increase, Reactive oxygen species
Key event relationship 2459, AOP-Wiki
Upstream event: Oxidation, Glutathione (To be considered with MIE)
Downstream event: Increase, Reactive oxygen species

Part of:
- Oxidation and antagonism of reduced glutathione leading to mortality via acute renal failure (AOP 413)